Pathway figure: Key metabolic interactions in Ca. Nitrosediminicolota bacteria
Paper: An abundant bacterial phylum with nitrite-oxidizing potential in oligotrophic marine sediments. Rui Zhao, et al. Commun Biol. 2024;7:449. PMC11009272, F4
Possible Homo sapiens genes, matched automatically to the figure's text: GLI3, PCBD1, WDTC1, ATP8A2, ABCB6, AMT, SOD1, SOD2, SOD3

Caption: The common metabolic pathways in the Ca. Nitrosediminicolota bacteria include aerobic respiration, nitrite oxidation (NXR), oxygen respiration (Complex IV), urea assimilation and hydrolysis, reductive TCA cycle, nitrite reduction (NirK), glycolysis, superoxide dismutase (SOD), pentose phosphate pathway, and ABC transport for iron, zinc, heme, lipoprotein, and phospholipid.
